Organism: Burkholderia lata (strain ATCC 17760 / DSM 23089 / LMG 22485 / NCIMB 9086 / R18194 / 383)

Member: N-acetylmuramic acid 6-phosphate etherase, gene murQ (Bcep18194_C7244), UniProt Q39MM8, EC 4.2.1.126
  N-acetyl-D-muramate 6-phosphate + H2O = N-acetyl-D-glucosamine 6-phosphate + (R)-lactate [RHEA:26410]
  Function: Specifically catalyzes the cleavage of the D-lactyl ether substituent of MurNAc 6-phosphate, producing GlcNAc 6-phosphate and D-lactate. Together with AnmK, is also required for the utilization of anhydro-N-acetylmuramic acid (anhMurNAc) either imported from the medium or derived from its own cell wall murein, and thus plays a role in cell wall recycling.
  Evidence for the pathway: by sequence model

Pathway: N-acetylmuramate degradation (amino-sugar metabolism) in Burkholderia lata (strain ATCC 17760 / DSM 23089 / LMG 22485 / NCIMB 9086 / R18194 / 383).
